Organism: Janthinobacterium sp. (strain Marseille) (Minibacterium massiliensis)

Member: Phosphomethylpyrimidine synthase, gene thiC (mma_0384), UniProt A6SUX7, EC 4.1.99.17
  5-amino-1-(5-phospho-beta-D-ribosyl)imidazole + S-adenosyl-L-methionine = 4-amino-2-methyl-5-(phosphooxymethyl)pyrimidine + CO + 5'-deoxyadenosine + formate + L-methionine + 3 H(+) [RHEA:24840]
  Cofactors: [4Fe-4S] cluster
  Function: Catalyzes the synthesis of the hydroxymethylpyrimidine phosphate (HMP-P) moiety of thiamine from aminoimidazole ribotide (AIR) in a radical S-adenosyl-L-methionine (SAM)-dependent reaction.
  Evidence for the pathway: by sequence model

Sub-pathway: thiamine phosphate from 4-amino-2-methyl-5-diphosphomethylpyrimidine and 4-methyl-5-(2-phosphoethyl)-thiazole
Step 1 of 1: Thiamine-phosphate synthase, gene thiE (mma_0318), UniProt A6SUR1, EC 2.5.1.3
  2-[(2R,5Z)-2-carboxy-4-methylthiazol-5(2H)-ylidene]ethyl phosphate + 4-amino-2-methyl-5-(diphosphooxymethyl)pyrimidine + 2 H(+) = thiamine phosphate + CO2 + diphosphate [RHEA:47844]
  2-(2-carboxy-4-methylthiazol-5-yl)ethyl phosphate + 4-amino-2-methyl-5-(diphosphooxymethyl)pyrimidine + 2 H(+) = thiamine phosphate + CO2 + diphosphate [RHEA:47848]
  4-methyl-5-(2-phosphooxyethyl)-thiazole + 4-amino-2-methyl-5-(diphosphooxymethyl)pyrimidine + H(+) = thiamine phosphate + diphosphate [RHEA:22328]
  Cofactors: Mg(2+)
  Function: Condenses 4-methyl-5-(beta-hydroxyethyl)thiazole monophosphate (THZ-P) and 2-methyl-4-amino-5-hydroxymethyl pyrimidine pyrophosphate (HMP-PP) to form thiamine monophosphate (TMP).
  Evidence for the pathway: by sequence model

Pathway: thiamine diphosphate biosynthesis (cofactor biosynthesis) in Janthinobacterium sp. (strain Marseille) (Minibacterium massiliensis).
